Pathway figure: Schematic diagram showing adenosine- and melatonin/dopamine-mediated circadian clock pathways in the fish retina
Paper: A Circadian Clock in the Retina Regulates Rod-Cone Gap Junction Coupling and Neuronal Light Responses via Activation of Adenosine A2A Receptors. Jiexin Cao, et al. Front Cell Neurosci. 2020;14:605067. PMC7835330, F12

Caption: Schematic diagram showing adenosine- and melatonin/dopamine-mediated circadian clock pathways in the fish retina. Results in this study show that a circadian clock in the retina itself increases extracellular adenosine at night. The retinal clock is proposed to increase energy metabolism at night so that the extracellular level of adenosine increases. This in turn enhances activation of A2ARs on rods and cones. As a result, intracellular cAMP and PKA activity levels in photoreceptors increase, thus enhancing the conductance of rod-cone gap junctions so that rod input to cones and then to cHCs is enhanced. Conversely, a clock-induced decrease in energy metabolism in the day lowers extracellular adenosine and A2AR activation. This lowers intracellular cAMP and PKA which closes rod-cone gap junctions so that rod input to cones and cHCs is decreased. This clock-controlled adenosine pathway is parallel to the clock-controlled melatonin/dopamine system. Previous work has shown that a retinal circadian clock increases melatonin synthesis and release during the night, which inhibits the release of dopamine from dopaminergic amacrine cells sufficiently so that D4Rs on photoreceptor cells are not activated. In contrast, the retinal clock decreases melatonin in the day, which enhances dopamine release, resulting in volume diffusion of dopamine throughout the retina and activation of D4Rs on rods and cones. This decreases intracellular cAMP and PKA activity levels in photoreceptors, which lowers the conductance of rod-cone gap junctions so that rod input to cones and cHCs is reduced. Note that separate circadian clocks may influence adenosine vs. melatonin/dopamine although one clock is depicted here controlling both pathways. See “Discussion” section for further details.
